Causal activity model. Organism: Homo sapiens.

1. chemokine activity, enabled by CCL5 [PMID 29772059]
   input: GPR75 [PMID 29772059]
   occurs in: extracellular region [PMID 29772059]
   part of: positive regulation of G protein-coupled receptor signaling pathway [PMID 17001303]
   directly positively regulates (+) step 2 (GPR75 G protein-coupled receptor activity) [PMID 29772059]
2. G protein-coupled receptor activity, enabled by GPR75 [GO_REF:0000024]
   occurs in: plasma membrane (part of neuron) [PMID 29772059]
   part of: G protein-coupled receptor signaling pathway [GO_REF:0000024]
   indirectly positively regulates (+) step 4 (MAPK3 protein serine/threonine kinase activity) [GO_REF:0000024]; step 3 (MAPK1 protein serine/threonine kinase activity) [GO_REF:0000024]
3. protein serine/threonine kinase activity, enabled by MAPK1 [PMID 18794356]
   occurs in: cytoplasm [PMID 18794356]
   part of: ERK1 and ERK2 cascade [PMID 16314496]
4. protein serine/threonine kinase activity, enabled by MAPK3 [PMID 35216969]
   occurs in: cytoplasm [GO_REF:0000024]
   part of: ERK1 and ERK2 cascade [PMID 36354136]

Gene products: CCL5, GPR75, MAPK1, MAPK3

Model: Activation of GPR75 by CCL5 in neurons (Human)